MNXR205475: reaction in the MetaNetX namespace

Reaction: (9Z,12Z,15Z,18Z)-tetracosatetraenoyl-CoA + No description + No description + No description + No description = 12 acetyl-CoA + No description + No description
Not balanced or not checked.
Compounds:
- (9Z,12Z,15Z,18Z)-tetracosatetraenoyl-CoA (MNXM1104014; chebi:74087), C45H70N7O17P3S, charge -4, SMILES CCCCC/C=C\C/C=C\C/C=C\C/C=C\CCCCCCCC(=O)SCCNC(=O)CCNC(=O)[C@H](O)C(C)(C)COP(=O)([O-])OP(=O)([O-])OC[C@H]1O[C@@H](N2C=NC3=C2N=CN=C3N)[C@H](O)[C@@H]1OP(=O)([O-])[O-]
- No description (MNXM1581081; vmhM:1coa)
- No description (MNXM1581085; vmhM:1h2o)
- No description (MNXM1581092; vmhM:1nad)
- No description (MNXM1581094; vmhM:1o2)
- acetyl-CoA (MNXM1104266; chebi:57288), C23H34N7O17P3S, charge -4, SMILES CC(=O)SCCNC(=O)CCNC(=O)[C@H](O)C(C)(C)COP(=O)([O-])OP(=O)([O-])OC[C@H]1O[C@@H](N2C=NC3=C2N=CN=C3N)[C@H](O)[C@@H]1OP(=O)([O-])[O-]
- No description (MNXM1581086; vmhM:1h2o2)
- No description (MNXM1581093; vmhM:1nadh)

The same reaction in each source database:
- VMH HMR_3055: 1nad + 1coa + 1o2 + 1h2o + tetracosatetraenoyl coenzyme A => 3 h + 1nadh + 12 Acetyl-CoA + 1h2o2
